Curated chemical-gene interactions, Comparative Toxicogenomics Database
Organism: Cricetulus griseus

The compound results in increased degradation of protein:
- HMGCR (PMID 8021239)

Interactions in context:
- Sodium Fluoride inhibits the reaction [the compound results in increased degradation of HMGCR protein] (PMID 8021239)

Compound: farnesyl pyrophosphate (MeSH C004808)
